Organism: Hahella chejuensis (strain KCTC 2396)

Sub-pathway: L-methionine from L-homocysteine (MetE route)
Step 1 of 1: 5-methyltetrahydropteroyltriglutamate--homocysteine methyltransferase, gene metE (HCH_01174), UniProt Q2SMS4, EC 2.1.1.14
  5-methyltetrahydropteroyltri-L-glutamate + L-homocysteine = tetrahydropteroyltri-L-glutamate + L-methionine [RHEA:21196]
  Cofactors: Zn(2+)
  Function: Catalyzes the transfer of a methyl group from 5-methyltetrahydrofolate to homocysteine resulting in methionine formation.
  Evidence for the pathway: by sequence model

Sub-pathway: O-succinyl-L-homoserine from L-homoserine
Step 1 of 1: Homoserine O-succinyltransferase, gene metXS (HCH_06359), UniProt Q2S8M0, EC 2.3.1.46
  L-homoserine + succinyl-CoA = O-succinyl-L-homoserine + CoA [RHEA:22008]
  Location: Cytoplasm
  Function: Transfers a succinyl group from succinyl-CoA to L-homoserine, forming succinyl-L-homoserine.
  Evidence for the pathway: by sequence model

Pathway: L-methionine biosynthesis via de novo pathway (amino-acid biosynthesis) in Hahella chejuensis (strain KCTC 2396).
